Enzyme: ABL1
Species: Mus musculus
Database: iPTMnet
Note: the organism is that of the substrates

Substrates (phosphorylation sites) (10):
- App (amyloid beta precursor protein): Y757 (UniProt); PMID 11279131
- Casp9 (caspase 9): Y191 (UniProt); PMID 15657060
- Cav1 (caveolin 1, caveolae protein): Y14 (UniProt); PMID 12036959
- Cdk5 (cyclin dependent kinase 5): Y15 (UniProt); PMID 10896159
- Crk (Crk proto-oncogene, adaptor protein): Y221 (UniProt); PMID 8194526
- Pdgfrb (platelet derived growth factor receptor, beta polypeptide): Y685 (UniProt); Y933 (UniProt); Y969 (UniProt); PMID 14993293
- Pstpip1 (proline-serine-threonine phosphatase-interacting protein 1): Y344 (UniProt); PMID 9488710
- Rin1 (Ras and Rab interactor 1): Y35 (UniProt); PMID 18034455
- Sorbs1 (sorbin and SH3 domain containing 1): Y1238 (UniProt); Y325 (UniProt); Y421 (UniProt); PMID 19891780
- Tbx21 (T-box 21): Y219 (UniProt); Y265 (UniProt); Y304 (UniProt); PMID 21690296
